mycolate compounds (all) (cpd16031) in ModelSEED biochemistry

formula CMRY, charge -1, mass 0.0

BiGG rmyc

Formed in:
- methoxy mycolate (2 cyclopropanated rings) <=> mycolate compounds (all) (rxn10635)
- keto mycolate (2 cyclopropanated rings) <=> mycolate compounds (all) (rxn10642)
- methoxy mycolate (1 cyclopropanated ring) <=> mycolate compounds (all) (rxn10648)
- keto mycolate (1 cyclopropanated rings) <=> mycolate compounds (all) (rxn10652)
- mycolate (2 cyclopropanated rings) <=> mycolate compounds (all) (rxn10659)
- alpha-meroacyl-1-mycolate <=> mycolate compounds (all) (rxn13497)
- keto-meroacid-3-mycolate <=> mycolate compounds (all) (rxn13498)
- alpha-meroacyl-3-mycolate <=> mycolate compounds (all) (rxn13499)
- cis-cyclopropane-methoxy-meroacid-1-mycolate <=> mycolate compounds (all) (rxn13500)
- trans-cyclopropane-methoxy-meroacid-1-mycolate <=> mycolate compounds (all) (rxn13501)
- methoxy-meroacid-2-mycolate <=> mycolate compounds (all) (rxn13502)
- methoxy-meroacid-3-mycolate <=> mycolate compounds (all) (rxn13503)
- cis-cyclopropane-keto-meroacid-1-mycolate <=> mycolate compounds (all) (rxn13504)
- trans-cyclopropane-keto-meroacid-1-mycolate <=> mycolate compounds (all) (rxn13505)
- keto-meroacid-2-mycolate <=> mycolate compounds (all) (rxn13506)